MNXR135012: Phosphono Acetic Acid transport in via proton symport

Reaction: PMF (MNXM01) [side 1] + phosphonoacetate (MNXM3034) [side 1] = PMF (MNXM01) [side 2] + phosphonoacetate (MNXM3034) [side 2]
Mass and charge balanced. Transport between compartments.
Compounds:
- PMF (MNXM01; mnx:PMF), H, charge 1, SMILES [H+]
- phosphonoacetate (MNXM3034; chebi:57488), C2H3O5P, charge -2, SMILES O=C([O-])CP(=O)([O-])O

The same reaction in each source database:
- ModelSEED rxn05726 (Phosphono Acetic Acid transport in via proton symport): H+ [outside] + Fosfonet [outside] = H+ [inside] + Fosfonet [inside]
